Relations of Homo sapiens APH1B in INOH, through Pathway Commons
Pathway Commons derived these pairs by rule from the database's reactions. Any PMIDs belong to those reactions, and may not test the pair. Where INOH names a whole class, such as kinases, every member is listed, tested or not.

APH1B is in a complex with NCSTN [PMID 10206645, 14681455, 15274632, 15286082, 26280335]; PSEN1 [PMID 15286082]; PSEN2 [PMID 15286082]; PSENEN [PMID 10206645, 14681455, 15274632, 15286082, 26280335].